Organism: Blochmanniella pennsylvanica (strain BPEN)

Sub-pathway: CO(2) and NH(3) from urea (urease route)
Step 1 of 1: Urease subunit gamma, gene ureA (BPEN_544), UniProt Q492E7, EC 3.5.1.5
  urea + 2 H2O + H(+) = hydrogencarbonate + 2 NH4(+) [RHEA:20557]
  Location: Cytoplasm
  Evidence for the pathway: by sequence model
Step 1 of 1: Urease subunit beta, gene ureB (BPEN_543), UniProt Q492E8, EC 3.5.1.5
  urea + 2 H2O + H(+) = hydrogencarbonate + 2 NH4(+) [RHEA:20557]
  Location: Cytoplasm
  Evidence for the pathway: by sequence model
Step 1 of 1: Urease subunit alpha, gene ureC (BPEN_542), UniProt Q492E9, EC 3.5.1.5
  urea + 2 H2O + H(+) = hydrogencarbonate + 2 NH4(+) [RHEA:20557]
  Cofactors: Ni cation
  Location: Cytoplasm
  Evidence for the pathway: by sequence model

Pathway: urea degradation (nitrogen metabolism) in Blochmanniella pennsylvanica (strain BPEN).
